Equation: 17alpha-estradiol + NAD(+) = estrone + NADH + H(+)
Left side:
- 17alpha-estradiol [17α-estradiol]: CHEBI:17160; formula C18H24O2, charge 0; SMILES C[C@]12CC[C@@H]3c4ccc(O)cc4CC[C@H]3[C@@H]1CC[C@H]2O
- NAD(+) [NAD(1−)]: CHEBI:57540; formula C21H26N7O14P2, charge -1; SMILES NC(=O)c1ccc[n+]([C@@H]2O[C@H](COP(=O)([O-])OP(=O)([O-])OC[C@H]3O[C@@H](n4cnc5c(N)ncnc54)[C@H](O)[C@@H]3O)[C@@H](O)[C@H]2O)c1
Right side:
- estrone: CHEBI:17263; formula C18H22O2, charge 0; SMILES C[C@]12CC[C@@H]3c4ccc(O)cc4CC[C@H]3[C@@H]1CCC2=O
- NADH [NADH(2−)]: CHEBI:57945; formula C21H27N7O14P2, charge -2; SMILES NC(=O)C1=CN([C@@H]2O[C@H](COP(=O)([O-])OP(=O)([O-])OC[C@H]3O[C@@H](n4cnc5c(N)ncnc54)[C@H](O)[C@@H]3O)[C@@H](O)[C@H]2O)C=CC1
- H(+) [hydron]: CHEBI:15378; formula H, charge 1; SMILES [H+]
Reaction SMILES (left to right): [H][C@@]12CCC3=C(C=CC(O)=C3)[C@@]1([H])CC[C@]1(C)[C@H](O)CC[C@@]21[H].NC(=O)C1=CC=C[N+]([C@@H]2O[C@H](COP(=O)([O-])OP(=O)([O-])OC[C@H]3O[C@@H](N4C=NC5=C4N=CN=C5N)[C@H](O)[C@@H]3O)[C@@H](O)[C@H]2O)=C1>>[H][C@@]12CCC3=C(C=CC(O)=C3)[C@@]1([H])CC[C@]1(C)C(=O)CC[C@@]21[H].NC(=O)C1=CN([C@@H]2O[C@H](COP(=O)([O-])OP(=O)([O-])OC[C@H]3O[C@@H](N4C=NC5=C4N=CN=C5N)[C@H](O)[C@@H]3O)[C@@H](O)[C@H]2O)C=CC1.[H+]
Status: approved, chemically balanced.

Literature: PMID:4383682

Enzyme classification: EC 1.1.1.148, estradiol 17alpha-dehydrogenase
Gene Ontology function: GO:0047881 estradiol 17-alpha-dehydrogenase [NAD(P)+] activity
Cross-references: MetaCyc ESTRADIOL-17-ALPHA-DEHYDROGENASE-RXN; KEGG R02347
Rhea entry RHEA:16701.
